Caption: Proposed one carbon metabolic pathway in T. saccharolyticum. Green arrows indicate the pathway for 10-formyl-THF production. Note that this pathway requires formate, which is presumably generated by PFL in T. saccharolyticum. Blue arrows indicate the active pathways of pfl deletion strains grown in MTC-6 supplemented with additional serine. Orange arrows indicate active pathways in pfl deletion strains grown in MTC-6 supplemented with additional lipoic acid. EC numbers represent enzymes responsible for catalyzing that reaction. In T. saccharolyticum, formate tetrahydrofolate ligase (EC 6.3.4.3) is encoded by Tsac_0941.
Paper: Physiological roles of pyruvate ferredoxin oxidoreductase and pyruvate formate-lyase in Thermoanaerobacterium saccharolyticum JW/SL-YS485. Jilai Zhou, et al. Biotechnol Biofuels. 2015;8:138. PMC4570089, F6
Pathway figure: Proposed one carbon metabolic pathway in T
